Cotl1: innate immunity interactions
Curated in InnateDB. Organism: Mus musculus.

- Cotl1 interacts with Irf8 (physical association; Cotl1 dna). chromatin immunoprecipitation array, macrophage, ascites, PMID 21731497